MNXR113914: S-adenosyl-L-methionine:tRNA(Phe) {7-[(3S)-3-amino-3-(methoxycarbonyl)propyl]wyosine37-N}-methyltransferase (carbon dioxide-adding)

Reaction: S-adenosyl-L-homocysteine + Wybutosine in tRNA(Phe) + H(+) = S-adenosyl-L-methionine + CO2 + 7-[(3S)-3-Amino-3-(methoxycarbonyl)propyl]wyosine in tRNA(Phe)
Mass and charge balanced.
Compounds:
- S-adenosyl-L-homocysteine (MNXM1102167; chebi:57856), C14H20N6O5S, charge 0, SMILES NC1=NC=NC2=C1N=CN2[C@@H]1O[C@H](CSCC[C@H]([NH3+])C(=O)[O-])[C@@H](O)[C@H]1O
- Wybutosine in tRNA(Phe) (MNXM149218; keggC:C20660), C31H45N6O24P3*2, charge 0, SMILES [*][C@@H]1O[C@H](COP(=O)(O)O[C@H]2[C@@H](O)[C@H](N3C=NC4=C3N(C)C3=NC(C)=C(CC[C@H](NC(=O)OC)C(=O)OC)N3C4=O)O[C@@H]2COP(=O)(O)O[C@H]2[C@@H](O)[C@H]([*])O[C@@H]2COP(=O)(O)O)[C@@H](O)[C@H]1O
- H(+) (MNXM1; mnx:PROTON), H, charge 1, SMILES [H+]
- S-adenosyl-L-methionine (MNXM1363767; chebi:59789), C15H23N6O5S, charge 1, SMILES C[S+](CC[C@H]([NH3+])C(=O)[O-])C[C@H]1O[C@@H](N2C=NC3=C2N=CN=C3N)[C@H](O)[C@@H]1O
- CO2 (MNXM13; chebi:16526), CO2, charge 0, SMILES O=C=O
- 7-[(3S)-3-Amino-3-(methoxycarbonyl)propyl]wyosine in tRNA(Phe) (MNXM147875; keggC:C20659), C29H43N6O22P3*2, charge 0, SMILES [*][C@@H]1O[C@H](COP(=O)(O)O[C@H]2[C@@H](O)[C@H](N3C=NC4=C3N(C)C3=NC(C)=C(CC[C@H](N)C(=O)OC)N3C4=O)O[C@@H]2COP(=O)(O)O[C@H]2[C@@H](O)[C@H]([*])O[C@@H]2COP(=O)(O)O)[C@@H](O)[C@H]1O
EC numbers: 2.3.1.231 (tRNA(Phe) {7-[3-amino-3-(methoxycarbonyl)propyl]wyosine(37)-N}-methoxycarbonyltransferase)

The same reaction in each source database:
- KEGG R10587 (S-adenosyl-L-methionine:tRNA(Phe) {7-[(3S)-3-amino-3-(methoxycarbonyl)propyl]wyosine37-N}-methyltransferase (carbon dioxide-adding)): 7-[(3S)-3-Amino-3-(methoxycarbonyl)propyl]wyosine in tRNA(Phe) + S-Adenosyl-L-methionine + CO2 <=> Wybutosine in tRNA(Phe) + S-Adenosyl-L-homocysteine
